phylloquinone,[reduced NADPH---hemoprotein reductase]:oxygen oxidoreductase (omega-hydroxyphylloquinone forming)
KEGG reaction R10728

Equation
Phylloquinone + [Reduced NADPH---hemoprotein reductase] + Oxygen <=> omega-Hydroxyphylloquinone + [Oxidized NADPH---hemoprotein reductase] + H2O

Compounds
- H2O (C00001, H2O)
- Oxygen (C00007, O2)
- Phylloquinone (C02059, C31H46O2)
- [Reduced NADPH---hemoprotein reductase] (C03024)
- [Oxidized NADPH---hemoprotein reductase] (C03161)
- omega-Hydroxyphylloquinone (C20806, C31H46O3)

Substrate-product pairs
- Phylloquinone / omega-Hydroxyphylloquinone (RC01216)

Enzymes
- phylloquinone omega-hydroxylase (EC 1.14.14.78)
- Transferred to 1.14.14.78 (EC 1.14.13.194)

Cross-references
- RHEA: 41519
